Organism: Homo sapiens

Regulation collected from pathway and interaction resources:
1. FOXP3 (Forkhead box protein P3) regulates transcription of [this gene product] [HTRIdb; PMID 20554955]
2. Transcription factors without a cited paper, each regulates transcription of [this gene product]: MYC [JASPAR, RegNetwork, TRED, DoRothEA confidence C]

Intercellular roles and location: intracellular, receptor, transmembrane

Target: SLC39A7
Identifier: Q92504
Protein name: Zinc transporter SLC39A7